palmitoleate biosynthesis III (cyanobacteria) (MetaCyc pathway; reactions matched in BKMS-react)

- 1-acylglycerol-3-phosphate O-acyltransferase (EC 2.3.1.51) [Homo sapiens ABHD5, GPAT2, GPAT3, LCLAT1, MBOAT2, LPCAT1, LPCAT2, AGPAT1, AGPAT2, AGPAT3, AGPAT4, AGPAT5; Mus musculus Abhd5, Gpat2, Gpat3, Lclat1, Lpcat1, Lpcat2, Agpat1, Agpat2, Agpat3, Agpat4, Agpat5, Pnpla3; Saccharomyces cerevisiae S288C ALE1, ICT1, LOA1, SLC1; Escherichia coli K-12 plsC, yihG; Arabidopsis thaliana At4g24160, LPAT1, LPAT2, LPAT3, LPAT4, LPAT5, LPEAT1]: palmitoyl-CoA + 1-acyl-sn-glycerol 3-phosphate = CoA + 1-acyl-2-palmitoyl-sn-glycerol 3-phosphate
   note: natural substrates, generic
   ids: MetaCyc RXN-16032; BRENDA BS321020
- sn-2 palmitoyl-lipid 9-desaturase (EC 1.14.19.27): 1-acyl-2-palmitoyl-sn-glycerol 3-phosphate + reduced ferredoxin [iron-sulfur] cluster + dioxygen + H+ = 1-acyl-2-palmitoleoyl-sn-glycerol 3-phosphate + oxidized ferredoxin [iron-sulfur] cluster + H2O
   note: natural substrates, generic, protein
   ids: MetaCyc RXN-16035
Gene names in square brackets are Swiss-Prot proteins with that EC number.